Corynebacterium tuberculostearicum strain DSM 44922 (BioModels MODEL2407310001): Synthesis and degradation of ketone bodies
Organism: Corynebacterium tuberculostearicum
1 reaction.
The model assigns no subsystems; reactions are grouped by the KEGG pathway of their KEGG reaction, so a group may be only a fragment of its pathway.

- Acetoacetyl-CoA + CoA → 2 Acetyl-CoA in the cytosol. 3-ketoacyl-CoA thiolase (EC 2.3.1.9), no gene assigned.